SynGO synapse annotation of Cltc
Organism: Mus musculus
Type: Gene Ontology causal activity model
Rationale: Table 1. Clathrin heavy chain (CLTC) was detected in biochemically enriched PSD fractions by LC-MS/MS. Figure 3. Immunogold labeling of clathrin heavy chain in the mouse hippocampal CA1 region shows localization at the postsynaptic membrane, to the side of the spine and near the PSD.. Experimental description: "Animals and Morphine Treatment ... Four-month-old male wild-type C57BL/6JBom mice (20-25 g) ..." "anti-clathrin antibody (1:10, BD Biosciences, San Jose, CA)"

Annotated activities:
1. activity of Cltc [PMID 17028301]
   occurs in: postsynaptic endocytic zone (part of glutamatergic synapse (part of hippocampal formation)) [PMID 17028301]

Gene products: Cltc